MNXR103764: Carbonyl Reductase (NADPH)

Reaction: NADH (MNXM10) + H(+) (MNXM1) + 12-oxo-leukotriene B4 (MNXM6635) = leukotriene B4 (MNXM1368516) + NAD(+) (MNXM8)
Mass and charge balanced.
EC numbers: 1.3.1.48 (15-oxoprostaglandin 13-reductase)

The same reaction in each source database:
- BiGG RE3010C (Carbonyl Reductase (NADPH)): H+ + Nicotinamide adenine dinucleotide - reduced + 12-oxo-leukotriene B4 = Nicotinamide adenine dinucleotide + Leukotriene B4(1-)
- BiGG RE3010M (Carbonyl Reductase (NADPH)): H+ + Nicotinamide adenine dinucleotide - reduced + 12-oxo-leukotriene B4 = Nicotinamide adenine dinucleotide + Leukotriene B4(1-)
- BiGG RE3010R (RE3010): H+ + Nicotinamide adenine dinucleotide - reduced + 12-oxo-leukotriene B4 = Nicotinamide adenine dinucleotide + Leukotriene B4(1-)
- BiGG RE3010X (Carbonyl Reductase (NADPH)): H+ + Nicotinamide adenine dinucleotide - reduced + 12-oxo-leukotriene B4 = Nicotinamide adenine dinucleotide + Leukotriene B4(1-)
- KEGG R03863: Leukotriene B4 + NAD+ <=> 12-Keto-leukotriene B4 + H+ + NADH
- ModelSEED rxn02724 (R03863): NAD + Leukotriene B4 = NADH + H+ + 12-Keto-LTB4
- VMH RE3010C: Nicotinamide adenine dinucleotide + leukotriene B4(1-) => h + Nicotinamide adenine dinucleotide - reduced + 12-oxo-leukotriene B4
- VMH RE3010M: Nicotinamide adenine dinucleotide + leukotriene B4(1-) => h + Nicotinamide adenine dinucleotide - reduced + 12-oxo-leukotriene B4
- VMH RE3010R: Nicotinamide adenine dinucleotide + leukotriene B4(1-) => h + Nicotinamide adenine dinucleotide - reduced + 12-oxo-leukotriene B4
- VMH RE3010X: Nicotinamide adenine dinucleotide + leukotriene B4(1-) => h + Nicotinamide adenine dinucleotide - reduced + 12-oxo-leukotriene B4
